Automatic matches of the figure's words to Homo sapiens gene names (unchecked): VAV3, VAV2, RHOA, RHO

Caption: Differential regulation of actomyosin contractility by Eph/ephrin bidirectional signaling. (a) Eph receptor-mediated forward signaling activates the RhoA–ROCK–myosin II pathway, increasing MLC phosphorylation and actin polymerization, thereby enhancing cortical tension. (b) Ephrin-mediated reverse signaling regulates Rho GTPase activity and actin cytoskeletal remodeling through intracellular binding partners, contributing to cell repulsion and interfacial tension, but generating weaker contractile forces than forward signaling
Paper: The Role of Eph/Ephrin-Driven Actomyosin Contractility in Promoting Cell Segregation and Boundary Formation. Jiaying Shi, et al. Int J Mol Sci. 2026 Apr;27(7). PMC13073651, F2
Pathway figure: Differential regulation of actomyosin contractility by Eph/ephrin bidirectional signaling
